MNXR192069: GDP-mannose 3,5-epimerase

Reaction: GDP-alpha-D-mannose = GDP-beta-L-galactose
Mass and charge balanced.
Compounds:
- GDP-alpha-D-mannose (MNXM1104188; chebi:57527), C16H23N5O16P2, charge -2, SMILES NC1=NC2=C(N=CN2[C@@H]2O[C@H](COP(=O)([O-])OP(=O)([O-])O[C@H]3O[C@H](CO)[C@@H](O)[C@H](O)[C@@H]3O)[C@@H](O)[C@H]2O)C(=O)N1
- GDP-beta-L-galactose (MNXM728364; chebi:61454), C16H23N5O16P2, charge -2, SMILES NC1=NC2=C(N=CN2[C@@H]2O[C@H](COP(=O)([O-])OP(=O)([O-])O[C@H]3O[C@@H](CO)[C@@H](O)[C@@H](O)[C@@H]3O)[C@@H](O)[C@H]2O)C(=O)N1
EC numbers: 5.1.3.18 (GDP-mannose 3,5-epimerase)

The same reaction in each source database:
- KEGG R00889 (GDP-mannose 3,5-epimerase): GDP-mannose <=> GDP-L-galactose
- MetaCyc RXN-7772: GDP-alpha-D-mannose => GDP-beta-L-galactose
- SABIO-RK 9255: GDP-D-mannose = GDP-L-galactose
- ModelSEED rxn00643 (GDP-mannose 3,5-epimerase; GDP-D-mannose:GDP-L-galactose epimerase; GDPmannose 3,5-epimerase; R00889; guanosine 5'-diphosphate D-mannose:guanosine 5'-diphosphate L-galactose epimerase): GDP-mannose = GDP-L-galactose
- ModelSEED rxn31751 (GDP-mannose 3,5-epimerase; GDP-D-mannose:GDP-L-galactose epimerase; GDPmannose 3,5-epimerase; guanosine 5'-diphosphate D-mannose:guanosine 5'-diphosphate L-galactose epimerase; rxn1093_r): GDP-mannose = GDP-L-galactose
- ModelSEED rxn31753 (GDP-mannose 3,5-epimerase; GDP-D-mannose:GDP-L-galactose epimerase; GDPmannose 3,5-epimerase; guanosine 5'-diphosphate D-mannose:guanosine 5'-diphosphate L-galactose epimerase; rxn1093_p): GDP-mannose = GDP-L-galactose
